Cytochrome b (gene CYTB, UniProt C5IX91, BMDBP01519)

Organism: Bos taurus
Type: enzyme
General function: Energy production and conversion
Specific function: Component of the ubiquinol-cytochrome c reductase complex (complex III or cytochrome b-c1 complex) that is part of the mitochondrial respiratory chain. The b-c1 complex mediates electron transfer from ubiquinol to cytochrome c. Contributes to the generation of a proton gradient across the mitochondrial membrane that is then used for ATP synthesis.

Associated metabolites:
Iron; Heme